inosine nucleosidase
EC 3.2.2.2
Class: Hydrolases > Glycosylases > Hydrolysing N-glycosyl compounds
Systematic name: inosine ribohydrolase
Also called: inosinase; inosine-guanosine nucleosidase

Reaction
- inosine + H2O = D-ribose + hypoxanthine

Reactions in KEGG
- Inosine + H2O <=> Hypoxanthine + D-Ribose (R01770)

Substrates
- inosine; H2O

Products
- D-ribose; hypoxanthine

Pathways
- Purine metabolism (map00230)
- Metabolic pathways (map01100)

Orthologs
- inosine/uridine nucleosidase (inuH, K25589)

History
- EC 3.2.2.2 created 1961

References
- KOCH AL. Some enzymes of nucleoside metabolism of Escherichia coli. J Biol Chem 223:535-49 (1956) PMID:13376622
- TARR HL. Fish muscle riboside hydrolases. Biochem J 59:386-91 (1955) PMID:14363106
